CellML model, repository biosimulations/biosimulations-physiome: Spatial and functional architecture of the mammalian brain stem respiratory network: a hierarchy of three oscillatory mechanisms

Publication: PMID 17913982

This CellML model represents a preinspiratory (pre-I) neuron. It forms part of the brain stem respiratory network computational model described by Smith et al. 2007, and modified by Dr Carlo Laing.
Abstract: Mammalian central pattern generators (CPGs) producing rhythmic movements exhibit extremely robust and flexible behavior. Network architectures that enable these features are not well understood. Here we studied organization of the brain stem respiratory CPG. By sequential rostral to caudal transections through the pontine-medullary respiratory network within an in situ perfused rat brain stem-spinal cord preparation, we showed that network dynamics reorganized and new rhythmogenic mechanisms emerged. The normal three-phase respiratory rhythm transformed to a two-phase and then to a one-phase rhythm as the network was reduced. Expression of the three-phase rhythm required the presence of the pons, generation of the two-phase rhythm depended on the integrity of Botzinger and pre-Botzinger complexes and interactions between them, and the one-phase rhythm was generated within the pre-Botzinger complex. Transformation from the three-phase to a two-phase pattern also occurred in intact preparations when chloride-mediated synaptic inhibition was reduced. In contrast to the three-phase and two-phase rhythms, the one-phase rhythm was abolished by blockade of persistent sodium current (I(NaP)). A model of the respiratory network was developed to reproduce and explain these observations. The model incorporated interacting populations of respiratory neurons within spatially organized brain stem compartments. Our simulations reproduced the respiratory patterns recorded from intact and sequentially reduced preparations. Our results suggest that the three-phase and two-phase rhythms involve inhibitory network interactions, whereas the one-phase rhythm depends on I(NaP). We conclude that the respiratory network has rhythmogenic capabilities at multiple levels of network organization, allowing expression of motor patterns specific for various physiological and pathophysiological respiratory behaviors.
The original paper reference is cited below:
Spatial and functional architecture of the mammalian brain stem respiratory network: a hierarchy of three oscillatory mechanisms, Smith JC, Abdala AP, Koizumi H, Rybak IA, Paton JF, 2007, Journal of Neurophysiology, 98, 3370-3387. PubMed ID: 17913982.

Component V
  values: V = 1 millivolt
  d(V)/dtime = (-(i_Na + i_NaP + i_K + i_L + i_synE + i_synI)) / C
Component i_Na
  i_Na = g_Na * m^3 * h * 1 / 1000 * (V - E_Na)
Component i_Na_m_gate
  values: m = 1
  d(m)/dtime = ((1 + exp((-(V + 43.8)) / 6))^(-1) - m) / (0.252 / cosh((V + 43.8) / 14))
Component i_Na_h_gate
  values: h = 1
  d(h)/dtime = ((1 + exp((V + 67.5) / 10.8))^(-1) - h) / (8.456 / cosh((V + 67.5) / 12.8))
Component i_NaP
  i_NaP = g_NaP * m * h * 1 / 1000 * (V - E_Na)
Component i_NaP_m_gate
  values: m = 1
  d(m)/dtime = ((1 + exp((-(V + 47.1)) / 3.1))^(-1) - m) / (1 / cosh((V + 47.1) / 6.2))
Component i_NaP_h_gate
  values: h = 1
  d(h)/dtime = ((1 + exp((V + 60) / 9))^(-1) - h) / (5000 / cosh((V + 60) / 9))
Component i_K
  i_K = g_K * m^4 * 1 / 1000 * (V - E_K)
Component i_K_m_gate
  values: m = 1
  d(m)/dtime = a - (a + b) * m
  a = 0.001 * (V + 44) / (1 - exp((-(V + 44)) / 5))
  b = 0.17 * exp((-(V + 49)) / 40)
Component i_L
  i_L = g_L * 1 / 1000 * (V - E_L)
Component i_synE
  i_synE = g_synE * 1 / 1000 * (V - E_synE)
Component i_synI
  i_synI = g_synI * 1 / 1000 * (V - E_synI)
Component s_e
  values: s_e = 1, tau_E = 5 millisecond
  d(s_e)/dtime = (-s_e) / tau_E
Component model_parameters
  values: C = 36000 nanoF, E_Na = 55 millivolt, E_K = -94 millivolt, E_L = 1 millivolt, E_synE = -10 millivolt, E_synI = -75 millivolt, g_Na = 170 nanoS, g_K = 180 nanoS, g_NaP = 1 nanoS, g_L = 2.5 nanoS
  g_synE = 0.43 + 0.03 * S1
  g_synI = 0.025 * S3 + 0.225 * S4